Pathway: L-lysine biosynthesis via DAP pathway
Organism: Methanosarcina mazei (strain ATCC BAA-159 / DSM 3647 / Goe1 / Go1 / JCM 11833 / OCM 88) (Methanosarcina frisia)

Class: Amino-acid biosynthesis

Sub-pathway: (S)-tetrahydrodipicolinate from L-aspartate
Step 3 of 4: 4-hydroxy-tetrahydrodipicolinate synthase, gene dapA (MM_1201), UniProt Q8PXL7, EC 4.3.3.7
  L-aspartate 4-semialdehyde + pyruvate = (2S,4S)-4-hydroxy-2,3,4,5-tetrahydrodipicolinate + H2O + H(+) [RHEA:34171]
  Location: Cytoplasm
  Evidence for the pathway: by sequence model
Step 4 of 4: 4-hydroxy-tetrahydrodipicolinate reductase, gene dapB (MM_1202), UniProt Q8PXL6, EC 1.17.1.8
  (S)-2,3,4,5-tetrahydrodipicolinate + NAD(+) + H2O = (2S,4S)-4-hydroxy-2,3,4,5-tetrahydrodipicolinate + NADH + H(+) [RHEA:35323]
  (S)-2,3,4,5-tetrahydrodipicolinate + NADP(+) + H2O = (2S,4S)-4-hydroxy-2,3,4,5-tetrahydrodipicolinate + NADPH + H(+) [RHEA:35331]
  Location: Cytoplasm
  Function: Catalyzes the conversion of 4-hydroxy-tetrahydrodipicolinate (HTPA) to tetrahydrodipicolinate.
  Evidence for the pathway: by sequence model
